A lipid-related gene of Macaca mulatta (LIPID MAPS Proteome Database).

This is LMP014189, glutathione peroxidase 3 (plasma) (Macaca mulatta).